A compound

Properties
* Formula: C10H8O3
* Exact mass: 176.0473
* Mol weight: 176.17

Reactions
* Scytalone <=> this compound + H2O (R02907, EC 4.2.1.94)
* Vermelone + NADP+ <=> this compound + NADPH + H+ (R03322, EC 1.1.1.252)

The compound described above: 1,3,8-Naphthalenertriol
KEGG compound C01173
Also called: 1,3,8-Trihydroxynaphthalene

Cross-references
* PubChem: 4400
* ChEBI: 18393
* J-GLOBAL: J634.181K
